Sox10 (MGI:MGI:98358)
GO-CAM causal activity model. Organism: Mus musculus.

Annotated activities:
- Sox10 has DNA-binding transcription factor activity [PMID 17084361]
- Sox10 has DNA-binding transcription factor activity, RNA polymerase II-specific; input Dct [PMID 15729346]
- Sox10 has RNA polymerase II cis-regulatory region sequence-specific DNA binding [PMID 15102707]
- Sox10 has chromatin binding; input Dct [PMID 15729346]
- Sox10 acts causally upstream of or within morphogenesis of a branching epithelium (results in morphogenesis of lacrimal gland epithelium) [PMID 24924191]
- Sox10 acts causally upstream of or within positive regulation of transcription by RNA polymerase II (input Mpz) [PMID 19179536]
- Sox10 acts causally upstream of or within melanocyte differentiation (occurs in hair follicle; results in acquisition of features of melanocyte) [PMID 16790476]
- Sox10 acts causally upstream of or within positive regulation of transcription by RNA polymerase II [PMID 16857183, PMID 19304657]
- Sox10 acts causally upstream of or within positive regulation of DNA-templated transcription [PMID 17084361]
- Sox10 acts causally upstream of or within positive regulation of neuroblast proliferation [PMID 16857183]
- Sox10 acts causally upstream of or within positive regulation of transcription by RNA polymerase II (input Egr2) [PMID 19179536]
- Sox10 acts causally upstream of or within melanocyte differentiation (occurs in skin; results in acquisition of features of melanocyte) [PMID 16790476]
- Sox10 acts causally upstream of or within developmental growth [PMID 16790476]
- Sox10 acts causally upstream of or within cell differentiation [PMID 11799060]
- Sox10 acts causally upstream of or within cell maturation (occurs in spinal cord; results in maturation of oligodendrocyte) [PMID 15102707]
- Sox10 acts causally upstream of or within peripheral nervous system development (results in development of peripheral nervous system) [PMID 16790476]
- Sox10 acts causally upstream of or within digestive tract morphogenesis [PMID 6512238]
- Sox10 acts causally upstream of or within enteric nervous system development [PMID 16790476]
- Sox10 acts causally upstream of or within positive regulation of transcription by RNA polymerase II (input Dct) [PMID 15729346]
- Sox10 acts causally upstream of or within oligodendrocyte differentiation (occurs in spinal cord; results in acquisition of features of oligodendrocyte) [PMID 16790476]
- Sox10 acts causally upstream of or within in utero embryonic development [PMID 16790476]
- Sox10 acts causally upstream of or within enteric nervous system development (results in development of colon) [PMID 6512238]
- Sox10 acts causally upstream of or within lacrimal gland development [PMID 24924191]
- Sox10 acts causally upstream of or within oligodendrocyte differentiation [PMID 17084361]
- Sox10 has protein binding; input Med12l [PMID 23575864]
- Sox10 has protein binding; input Med12 [PMID 23575864]
- Sox10 has protein binding; input Armcx3 [PMID 19304657]
- Sox10 has transcription cis-regulatory region binding [PMID 17084361]
- Sox10 has transcription factor binding; input Nfatc4 [PMID 19179536]
- Sox10 has transcription factor binding [PMID 23575864]
Other statements:
- Sox10 (located in cytoplasm) [PMID 19304657]
- Sox10 (located in mitochondrial outer membrane) [PMID 19304657]
- Sox10 (located in nucleus) [PMID 25433207]